# peroxiredoxin 1
KEGG ortholog K13279
Symbol: PRDX1
EC: 1.11.1.24

Pathways
Peroxisome (map04146)
Cobalamin transport and metabolism (map04980)
Amoebiasis (map05146)

Diseases
Methylmalonic aciduria and homocystinuria (H02221)

Functional classification
KEGG Orthology (KO) > Brite Hierarchies > Protein families: signaling and cellular processes > Exosome
Enzymes > 1. Oxidoreductases > 1.11  Acting on a peroxide as acceptor > 1.11.1  Peroxidases > 1.11.1.24  thioredoxin-dependent peroxiredoxin
Exosome > Exosomal proteins > Proteins found in most exosomes

Genes in model organisms
Homo sapiens (human): PRDX1
Mus musculus (house mouse): Prdx1
Drosophila melanogaster (fruit fly): Prx2, Prx1
Caenorhabditis elegans (nematode): prdx-2
Rattus norvegicus (rat): Prdx1l1, Prdx1
Danio rerio (zebrafish): prdx1, prdx2

Cross-references
GO: 0008379

References
Yan Y et al. The antioxidant enzyme Prdx1 controls neuronal differentiation by thiol-redox-dependent activation of GDE2. Cell 138:1209-21 (2009) doi:10.1016/j.cell.2009.06.042
Kang SW et al. Mammalian peroxiredoxin isoforms can reduce hydrogen peroxide generated in response to growth factors and tumor necrosis factor-alpha. J Biol Chem 273:6297-302 (1998) PMID:9497357
